Reaction: Hemoglobin <=> Globin + Heme
KEGG reaction R03684

[Equation]
Hemoglobin <=> Globin + Heme

[Compounds]
Heme (C00032, C34H32FeN4O4)
Hemoglobin (C01708)
Globin (C06258)

[Pathways]
Porphyrin metabolism (map00860)
Metabolic pathways (map01100)
Biosynthesis of secondary metabolites (map01110)
